Fitm2 (MGI:MGI:2444508)
GO-CAM causal activity model. Organism: Mus musculus.

Annotated activities:
- Fitm2 acts causally upstream of or within triglyceride storage (occurs in white fat) [PMID 24519944]
- Fitm2 acts causally upstream of or within triglyceride storage (occurs in brown fat) [PMID 24519944]
Other statements:
- Fitm2 (located in mitochondrion) [PMID 18614015]